# type IV secretion system protein TrbF
KEGG ortholog K20531
Symbol: trbF

[Pathways]
  Quorum sensing (map02024)

[Functional classification]
  KEGG Orthology (KO) > Brite Hierarchies > Protein families: signaling and cellular processes > Secretion system
  Secretion system > Type IV secretion system > Trb secretion system protein

[Cross-references]
  COG: COG3701
  TC: 3.A.7.4

[References]
  Alt-Morbe J et al. The conjugal transfer system of Agrobacterium tumefaciens octopine-type Ti plasmids is closely related to the transfer system of an IncP plasmid and distantly related to Ti plasmid vir genes. J Bacteriol 178:4248-57 (1996) PMID:8763954
  Torres Tejerizo G et al. Rhizobial plasmid pLPU83a is able to switch between different transfer machineries depending on its genomic background. FEMS Microbiol Ecol 88:565-78 (2014) doi:10.1111/1574-6941.12325
